Curated chemical-gene interactions, Comparative Toxicogenomics Database (part 10 of 10)
Organism: Homo sapiens

- [the compound co-treated with 4-(5-benzo(1,3)dioxol-5-yl-4-pyridin-2-yl-1H-imidazol-2-yl)benzamide co-treated with FGF2 protein] results in increased expression of TLE1 protein (PMID 37664457)
- [the compound co-treated with 4-(5-benzo(1,3)dioxol-5-yl-4-pyridin-2-yl-1H-imidazol-2-yl)benzamide co-treated with FGF2 protein] results in increased expression of TMED4 protein (PMID 37664457)
- [the compound co-treated with 4-(5-benzo(1,3)dioxol-5-yl-4-pyridin-2-yl-1H-imidazol-2-yl)benzamide co-treated with FGF2 protein] results in increased expression of TMEFF1 protein (PMID 37664457)
- [the compound co-treated with 4-(5-benzo(1,3)dioxol-5-yl-4-pyridin-2-yl-1H-imidazol-2-yl)benzamide co-treated with FGF2 protein] results in increased expression of TMPO protein (PMID 37664457)
- [the compound co-treated with 4-(5-benzo(1,3)dioxol-5-yl-4-pyridin-2-yl-1H-imidazol-2-yl)benzamide co-treated with FGF2 protein] results in increased expression of TOM1 protein (PMID 37664457)
- [the compound co-treated with 4-(5-benzo(1,3)dioxol-5-yl-4-pyridin-2-yl-1H-imidazol-2-yl)benzamide co-treated with FGF2 protein] results in increased expression of TP53BP1 protein (PMID 37664457)
- [the compound co-treated with 4-(5-benzo(1,3)dioxol-5-yl-4-pyridin-2-yl-1H-imidazol-2-yl)benzamide co-treated with FGF2 protein] results in increased expression of TP53I3 protein (PMID 37664457)
- [the compound co-treated with 4-(5-benzo(1,3)dioxol-5-yl-4-pyridin-2-yl-1H-imidazol-2-yl)benzamide co-treated with FGF2 protein] results in increased expression of TPBG protein (PMID 37664457)
- [the compound co-treated with 4-(5-benzo(1,3)dioxol-5-yl-4-pyridin-2-yl-1H-imidazol-2-yl)benzamide co-treated with FGF2 protein] results in increased expression of TPI1 protein (PMID 37664457)
- [the compound co-treated with 4-(5-benzo(1,3)dioxol-5-yl-4-pyridin-2-yl-1H-imidazol-2-yl)benzamide co-treated with FGF2 protein] results in increased expression of TPP1 protein (PMID 37664457)
- [the compound co-treated with 4-(5-benzo(1,3)dioxol-5-yl-4-pyridin-2-yl-1H-imidazol-2-yl)benzamide co-treated with FGF2 protein] results in increased expression of TRA2B protein (PMID 37664457)
- [the compound co-treated with 4-(5-benzo(1,3)dioxol-5-yl-4-pyridin-2-yl-1H-imidazol-2-yl)benzamide co-treated with FGF2 protein] results in increased expression of TSG101 protein (PMID 37664457)
- [the compound co-treated with 4-(5-benzo(1,3)dioxol-5-yl-4-pyridin-2-yl-1H-imidazol-2-yl)benzamide co-treated with FGF2 protein] results in increased expression of TSNAX protein (PMID 37664457)
- [the compound co-treated with 4-(5-benzo(1,3)dioxol-5-yl-4-pyridin-2-yl-1H-imidazol-2-yl)benzamide co-treated with FGF2 protein] results in increased expression of TTYH1 protein (PMID 37664457)
- [the compound co-treated with 4-(5-benzo(1,3)dioxol-5-yl-4-pyridin-2-yl-1H-imidazol-2-yl)benzamide co-treated with FGF2 protein] results in increased expression of TTYH3 protein (PMID 37664457)
- [the compound co-treated with 4-(5-benzo(1,3)dioxol-5-yl-4-pyridin-2-yl-1H-imidazol-2-yl)benzamide co-treated with FGF2 protein] results in increased expression of TUBB2B protein (PMID 37664457)
- [the compound co-treated with 4-(5-benzo(1,3)dioxol-5-yl-4-pyridin-2-yl-1H-imidazol-2-yl)benzamide co-treated with FGF2 protein] results in increased expression of TUBB3 mRNA (PMID 37664457)
- [the compound co-treated with 4-(5-benzo(1,3)dioxol-5-yl-4-pyridin-2-yl-1H-imidazol-2-yl)benzamide co-treated with FGF2 protein] results in increased expression of TUBB3 protein (PMID 37664457)
- [the compound co-treated with 4-(5-benzo(1,3)dioxol-5-yl-4-pyridin-2-yl-1H-imidazol-2-yl)benzamide co-treated with FGF2 protein] results in increased expression of TUBB4A protein (PMID 37664457)
- [the compound co-treated with 4-(5-benzo(1,3)dioxol-5-yl-4-pyridin-2-yl-1H-imidazol-2-yl)benzamide co-treated with FGF2 protein] results in increased expression of TUBB4B protein (PMID 37664457)
- [the compound co-treated with 4-(5-benzo(1,3)dioxol-5-yl-4-pyridin-2-yl-1H-imidazol-2-yl)benzamide co-treated with FGF2 protein] results in increased expression of TUBB8 protein (PMID 37664457)
- [the compound co-treated with 4-(5-benzo(1,3)dioxol-5-yl-4-pyridin-2-yl-1H-imidazol-2-yl)benzamide co-treated with FGF2 protein] results in increased expression of TYMS protein (PMID 37664457)
- [the compound co-treated with 4-(5-benzo(1,3)dioxol-5-yl-4-pyridin-2-yl-1H-imidazol-2-yl)benzamide co-treated with FGF2 protein] results in increased expression of UBA1 protein (PMID 37664457)
- [the compound co-treated with 4-(5-benzo(1,3)dioxol-5-yl-4-pyridin-2-yl-1H-imidazol-2-yl)benzamide co-treated with FGF2 protein] results in increased expression of UBA2 protein (PMID 37664457)
- [the compound co-treated with 4-(5-benzo(1,3)dioxol-5-yl-4-pyridin-2-yl-1H-imidazol-2-yl)benzamide co-treated with FGF2 protein] results in increased expression of UBA6 protein (PMID 37664457)
- [the compound co-treated with 4-(5-benzo(1,3)dioxol-5-yl-4-pyridin-2-yl-1H-imidazol-2-yl)benzamide co-treated with FGF2 protein] results in increased expression of UBE2I protein (PMID 37664457)
- [the compound co-treated with 4-(5-benzo(1,3)dioxol-5-yl-4-pyridin-2-yl-1H-imidazol-2-yl)benzamide co-treated with FGF2 protein] results in increased expression of UBLCP1 protein (PMID 37664457)
- [the compound co-treated with 4-(5-benzo(1,3)dioxol-5-yl-4-pyridin-2-yl-1H-imidazol-2-yl)benzamide co-treated with FGF2 protein] results in increased expression of UBQLN2 protein (PMID 37664457)
- [the compound co-treated with 4-(5-benzo(1,3)dioxol-5-yl-4-pyridin-2-yl-1H-imidazol-2-yl)benzamide co-treated with FGF2 protein] results in increased expression of UBQLN4 protein (PMID 37664457)
- [the compound co-treated with 4-(5-benzo(1,3)dioxol-5-yl-4-pyridin-2-yl-1H-imidazol-2-yl)benzamide co-treated with FGF2 protein] results in increased expression of UBXN1 protein (PMID 37664457)
- [the compound co-treated with 4-(5-benzo(1,3)dioxol-5-yl-4-pyridin-2-yl-1H-imidazol-2-yl)benzamide co-treated with FGF2 protein] results in increased expression of UBXN7 protein (PMID 37664457)
- [the compound co-treated with 4-(5-benzo(1,3)dioxol-5-yl-4-pyridin-2-yl-1H-imidazol-2-yl)benzamide co-treated with FGF2 protein] results in increased expression of UFM1 protein (PMID 37664457)
- [the compound co-treated with 4-(5-benzo(1,3)dioxol-5-yl-4-pyridin-2-yl-1H-imidazol-2-yl)benzamide co-treated with FGF2 protein] results in increased expression of UGDH protein (PMID 37664457)
- [the compound co-treated with 4-(5-benzo(1,3)dioxol-5-yl-4-pyridin-2-yl-1H-imidazol-2-yl)benzamide co-treated with FGF2 protein] results in increased expression of UHRF1 protein (PMID 37664457)
- [the compound co-treated with 4-(5-benzo(1,3)dioxol-5-yl-4-pyridin-2-yl-1H-imidazol-2-yl)benzamide co-treated with FGF2 protein] results in increased expression of UNC119B protein (PMID 37664457)
- [the compound co-treated with 4-(5-benzo(1,3)dioxol-5-yl-4-pyridin-2-yl-1H-imidazol-2-yl)benzamide co-treated with FGF2 protein] results in increased expression of USP47 protein (PMID 37664457)
- [the compound co-treated with 4-(5-benzo(1,3)dioxol-5-yl-4-pyridin-2-yl-1H-imidazol-2-yl)benzamide co-treated with FGF2 protein] results in increased expression of USP5 protein (PMID 37664457)
- [the compound co-treated with 4-(5-benzo(1,3)dioxol-5-yl-4-pyridin-2-yl-1H-imidazol-2-yl)benzamide co-treated with FGF2 protein] results in increased expression of VAC14 protein (PMID 37664457)
- [the compound co-treated with 4-(5-benzo(1,3)dioxol-5-yl-4-pyridin-2-yl-1H-imidazol-2-yl)benzamide co-treated with FGF2 protein] results in increased expression of VAMP2 protein (PMID 37664457)
- [the compound co-treated with 4-(5-benzo(1,3)dioxol-5-yl-4-pyridin-2-yl-1H-imidazol-2-yl)benzamide co-treated with FGF2 protein] results in increased expression of VANGL2 protein (PMID 37664457)
- [the compound co-treated with 4-(5-benzo(1,3)dioxol-5-yl-4-pyridin-2-yl-1H-imidazol-2-yl)benzamide co-treated with FGF2 protein] results in increased expression of VAPA protein (PMID 37664457)
- [the compound co-treated with 4-(5-benzo(1,3)dioxol-5-yl-4-pyridin-2-yl-1H-imidazol-2-yl)benzamide co-treated with FGF2 protein] results in increased expression of VAPB protein (PMID 37664457)
- [the compound co-treated with 4-(5-benzo(1,3)dioxol-5-yl-4-pyridin-2-yl-1H-imidazol-2-yl)benzamide co-treated with FGF2 protein] results in increased expression of VAT1L protein (PMID 37664457)
- [the compound co-treated with 4-(5-benzo(1,3)dioxol-5-yl-4-pyridin-2-yl-1H-imidazol-2-yl)benzamide co-treated with FGF2 protein] results in increased expression of VBP1 protein (PMID 37664457)
- [the compound co-treated with 4-(5-benzo(1,3)dioxol-5-yl-4-pyridin-2-yl-1H-imidazol-2-yl)benzamide co-treated with FGF2 protein] results in increased expression of VCAN protein (PMID 37664457)
- [the compound co-treated with 4-(5-benzo(1,3)dioxol-5-yl-4-pyridin-2-yl-1H-imidazol-2-yl)benzamide co-treated with FGF2 protein] results in increased expression of VDAC3 protein (PMID 37664457)
- [the compound co-treated with 4-(5-benzo(1,3)dioxol-5-yl-4-pyridin-2-yl-1H-imidazol-2-yl)benzamide co-treated with FGF2 protein] results in increased expression of VIM mRNA (PMID 37664457)
- [the compound co-treated with 4-(5-benzo(1,3)dioxol-5-yl-4-pyridin-2-yl-1H-imidazol-2-yl)benzamide co-treated with FGF2 protein] results in increased expression of VPS26A protein (PMID 37664457)
- [the compound co-treated with 4-(5-benzo(1,3)dioxol-5-yl-4-pyridin-2-yl-1H-imidazol-2-yl)benzamide co-treated with FGF2 protein] results in increased expression of VPS29 protein (PMID 37664457)
- [the compound co-treated with 4-(5-benzo(1,3)dioxol-5-yl-4-pyridin-2-yl-1H-imidazol-2-yl)benzamide co-treated with FGF2 protein] results in increased expression of VPS35 protein (PMID 37664457)
- [the compound co-treated with 4-(5-benzo(1,3)dioxol-5-yl-4-pyridin-2-yl-1H-imidazol-2-yl)benzamide co-treated with FGF2 protein] results in increased expression of VPS4A protein (PMID 37664457)
- [the compound co-treated with 4-(5-benzo(1,3)dioxol-5-yl-4-pyridin-2-yl-1H-imidazol-2-yl)benzamide co-treated with FGF2 protein] results in increased expression of WDR5 protein (PMID 37664457)
- [the compound co-treated with 4-(5-benzo(1,3)dioxol-5-yl-4-pyridin-2-yl-1H-imidazol-2-yl)benzamide co-treated with FGF2 protein] results in increased expression of WDR70 protein (PMID 37664457)
- [the compound co-treated with 4-(5-benzo(1,3)dioxol-5-yl-4-pyridin-2-yl-1H-imidazol-2-yl)benzamide co-treated with FGF2 protein] results in increased expression of WDR82 protein (PMID 37664457)
- [the compound co-treated with 4-(5-benzo(1,3)dioxol-5-yl-4-pyridin-2-yl-1H-imidazol-2-yl)benzamide co-treated with FGF2 protein] results in increased expression of WIZ protein (PMID 37664457)
- [the compound co-treated with 4-(5-benzo(1,3)dioxol-5-yl-4-pyridin-2-yl-1H-imidazol-2-yl)benzamide co-treated with FGF2 protein] results in increased expression of XPNPEP1 protein (PMID 37664457)
- [the compound co-treated with 4-(5-benzo(1,3)dioxol-5-yl-4-pyridin-2-yl-1H-imidazol-2-yl)benzamide co-treated with FGF2 protein] results in increased expression of XRCC1 protein (PMID 37664457)
- [the compound co-treated with 4-(5-benzo(1,3)dioxol-5-yl-4-pyridin-2-yl-1H-imidazol-2-yl)benzamide co-treated with FGF2 protein] results in increased expression of YLPM1 protein (PMID 37664457)
- [the compound co-treated with 4-(5-benzo(1,3)dioxol-5-yl-4-pyridin-2-yl-1H-imidazol-2-yl)benzamide co-treated with FGF2 protein] results in increased expression of YWHAE protein (PMID 37664457)
- [the compound co-treated with 4-(5-benzo(1,3)dioxol-5-yl-4-pyridin-2-yl-1H-imidazol-2-yl)benzamide co-treated with FGF2 protein] results in increased expression of YWHAQ protein (PMID 37664457)
- [the compound co-treated with 4-(5-benzo(1,3)dioxol-5-yl-4-pyridin-2-yl-1H-imidazol-2-yl)benzamide co-treated with FGF2 protein] results in increased expression of YWHAZ protein (PMID 37664457)
- [the compound co-treated with 4-(5-benzo(1,3)dioxol-5-yl-4-pyridin-2-yl-1H-imidazol-2-yl)benzamide co-treated with FGF2 protein] results in increased expression of ZMYM4 protein (PMID 37664457)
- [the compound co-treated with 4-(5-benzo(1,3)dioxol-5-yl-4-pyridin-2-yl-1H-imidazol-2-yl)benzamide co-treated with FGF2 protein] results in increased expression of ZNF428 protein (PMID 37664457)
- [the compound co-treated with 4-(5-benzo(1,3)dioxol-5-yl-4-pyridin-2-yl-1H-imidazol-2-yl)benzamide co-treated with FGF2 protein] results in increased expression of ZRANB2 protein (PMID 37664457)
- [the compound co-treated with 4-(5-benzo(1,3)dioxol-5-yl-4-pyridin-2-yl-1H-imidazol-2-yl)benzamide co-treated with FGF2 protein] results in increased expression of ZSCAN18 protein (PMID 37664457)
- the compound inhibits the reaction [GDF2 protein results in increased phosphorylation of SMAD1 protein] (PMID 23936038)
- the compound inhibits the reaction [GDF2 protein results in increased phosphorylation of SMAD5 protein] (PMID 23936038)
- the compound inhibits the reaction [GDF2 protein results in increased phosphorylation of SMAD9 protein] (PMID 23936038)
- [4-(5-benzo(1,3)dioxol-5-yl-4-pyridin-2-yl-1H-imidazol-2-yl)benzamide co-treated with the compound] results in increased expression of MAP2 mRNA (PMID 32949729)
- Aldicarb promotes the reaction [[4-(5-benzo(1,3)dioxol-5-yl-4-pyridin-2-yl-1H-imidazol-2-yl)benzamide co-treated with the compound] results in increased expression of MAP2 mRNA] (PMID 32949729)
- Carbaryl promotes the reaction [[4-(5-benzo(1,3)dioxol-5-yl-4-pyridin-2-yl-1H-imidazol-2-yl)benzamide co-treated with the compound] results in increased expression of MAP2 mRNA] (PMID 32949729)
- Dieldrin promotes the reaction [[4-(5-benzo(1,3)dioxol-5-yl-4-pyridin-2-yl-1H-imidazol-2-yl)benzamide co-treated with the compound] results in increased expression of MAP2 mRNA] (PMID 32949729)
- Heptachlor promotes the reaction [[4-(5-benzo(1,3)dioxol-5-yl-4-pyridin-2-yl-1H-imidazol-2-yl)benzamide co-treated with the compound] results in increased expression of MAP2 mRNA] (PMID 32949729)
- Hexachlorocyclohexane promotes the reaction [[4-(5-benzo(1,3)dioxol-5-yl-4-pyridin-2-yl-1H-imidazol-2-yl)benzamide co-treated with the compound] results in increased expression of MAP2 mRNA] (PMID 32949729)
- Hexachlorophene inhibits the reaction [[4-(5-benzo(1,3)dioxol-5-yl-4-pyridin-2-yl-1H-imidazol-2-yl)benzamide co-treated with the compound] results in increased expression of MAP2 mRNA] (PMID 32949729)
- Rotenone inhibits the reaction [[4-(5-benzo(1,3)dioxol-5-yl-4-pyridin-2-yl-1H-imidazol-2-yl)benzamide co-treated with the compound] results in increased expression of MAP2 mRNA] (PMID 32949729)
- Valproic Acid promotes the reaction [[4-(5-benzo(1,3)dioxol-5-yl-4-pyridin-2-yl-1H-imidazol-2-yl)benzamide co-treated with the compound] results in increased expression of MAP2 mRNA] (PMID 32949729)
- [4-(5-benzo(1,3)dioxol-5-yl-4-pyridin-2-yl-1H-imidazol-2-yl)benzamide co-treated with the compound] results in decreased expression of NANOG mRNA (PMID 32949729)
- decamethrin inhibits the reaction [[4-(5-benzo(1,3)dioxol-5-yl-4-pyridin-2-yl-1H-imidazol-2-yl)benzamide co-treated with the compound] results in decreased expression of NANOG mRNA] (PMID 32949729)
- Dieldrin inhibits the reaction [[4-(5-benzo(1,3)dioxol-5-yl-4-pyridin-2-yl-1H-imidazol-2-yl)benzamide co-treated with the compound] results in decreased expression of NANOG mRNA] (PMID 32949729)
- Heptachlor inhibits the reaction [[4-(5-benzo(1,3)dioxol-5-yl-4-pyridin-2-yl-1H-imidazol-2-yl)benzamide co-treated with the compound] results in decreased expression of NANOG mRNA] (PMID 32949729)
- Hexachlorophene inhibits the reaction [[4-(5-benzo(1,3)dioxol-5-yl-4-pyridin-2-yl-1H-imidazol-2-yl)benzamide co-treated with the compound] results in decreased expression of NANOG mRNA] (PMID 32949729)
- Permethrin promotes the reaction [[4-(5-benzo(1,3)dioxol-5-yl-4-pyridin-2-yl-1H-imidazol-2-yl)benzamide co-treated with the compound] results in decreased expression of NANOG mRNA] (PMID 32949729)
- Rotenone inhibits the reaction [[4-(5-benzo(1,3)dioxol-5-yl-4-pyridin-2-yl-1H-imidazol-2-yl)benzamide co-treated with the compound] results in decreased expression of NANOG mRNA] (PMID 32949729)
- Valproic Acid inhibits the reaction [[4-(5-benzo(1,3)dioxol-5-yl-4-pyridin-2-yl-1H-imidazol-2-yl)benzamide co-treated with the compound] results in decreased expression of NANOG mRNA] (PMID 32949729)
- [4-(5-benzo(1,3)dioxol-5-yl-4-pyridin-2-yl-1H-imidazol-2-yl)benzamide co-treated with the compound] results in increased expression of OTX2 mRNA (PMID 32949729)
- Captan promotes the reaction [[4-(5-benzo(1,3)dioxol-5-yl-4-pyridin-2-yl-1H-imidazol-2-yl)benzamide co-treated with the compound] results in increased expression of OTX2 mRNA] (PMID 32949729)
- Carbaryl inhibits the reaction [[4-(5-benzo(1,3)dioxol-5-yl-4-pyridin-2-yl-1H-imidazol-2-yl)benzamide co-treated with the compound] results in increased expression of OTX2 mRNA] (PMID 32949729)
- decamethrin affects the reaction [[4-(5-benzo(1,3)dioxol-5-yl-4-pyridin-2-yl-1H-imidazol-2-yl)benzamide co-treated with the compound] results in increased expression of OTX2 mRNA] (PMID 32949729)
- Dieldrin inhibits the reaction [[4-(5-benzo(1,3)dioxol-5-yl-4-pyridin-2-yl-1H-imidazol-2-yl)benzamide co-treated with the compound] results in increased expression of OTX2 mRNA] (PMID 32949729)
- Diethylhexyl Phthalate promotes the reaction [[4-(5-benzo(1,3)dioxol-5-yl-4-pyridin-2-yl-1H-imidazol-2-yl)benzamide co-treated with the compound] results in increased expression of OTX2 mRNA] (PMID 32949729)
- Hexachlorocyclohexane inhibits the reaction [[4-(5-benzo(1,3)dioxol-5-yl-4-pyridin-2-yl-1H-imidazol-2-yl)benzamide co-treated with the compound] results in increased expression of OTX2 mRNA] (PMID 32949729)
- Hexachlorophene inhibits the reaction [[4-(5-benzo(1,3)dioxol-5-yl-4-pyridin-2-yl-1H-imidazol-2-yl)benzamide co-treated with the compound] results in increased expression of OTX2 mRNA] (PMID 32949729)
- Rotenone affects the reaction [[4-(5-benzo(1,3)dioxol-5-yl-4-pyridin-2-yl-1H-imidazol-2-yl)benzamide co-treated with the compound] results in increased expression of OTX2 mRNA] (PMID 32949729)
- Valproic Acid inhibits the reaction [[4-(5-benzo(1,3)dioxol-5-yl-4-pyridin-2-yl-1H-imidazol-2-yl)benzamide co-treated with the compound] results in increased expression of OTX2 mRNA] (PMID 32949729)
- [4-(5-benzo(1,3)dioxol-5-yl-4-pyridin-2-yl-1H-imidazol-2-yl)benzamide co-treated with the compound] results in increased expression of PAX6 mRNA (PMID 32733202, 32949729)
- Aldicarb inhibits the reaction [[4-(5-benzo(1,3)dioxol-5-yl-4-pyridin-2-yl-1H-imidazol-2-yl)benzamide co-treated with the compound] results in increased expression of PAX6 mRNA] (PMID 32949729)
- Carbaryl inhibits the reaction [[4-(5-benzo(1,3)dioxol-5-yl-4-pyridin-2-yl-1H-imidazol-2-yl)benzamide co-treated with the compound] results in increased expression of PAX6 mRNA] (PMID 32949729)
- Colchicine promotes the reaction [[4-(5-benzo(1,3)dioxol-5-yl-4-pyridin-2-yl-1H-imidazol-2-yl)benzamide co-treated with the compound] results in increased expression of PAX6 mRNA] (PMID 32949729)
- DDT inhibits the reaction [[4-(5-benzo(1,3)dioxol-5-yl-4-pyridin-2-yl-1H-imidazol-2-yl)benzamide co-treated with the compound] results in increased expression of PAX6 mRNA] (PMID 32949729)
- decamethrin inhibits the reaction [[4-(5-benzo(1,3)dioxol-5-yl-4-pyridin-2-yl-1H-imidazol-2-yl)benzamide co-treated with the compound] results in increased expression of PAX6 mRNA] (PMID 32949729)
- Dieldrin inhibits the reaction [[4-(5-benzo(1,3)dioxol-5-yl-4-pyridin-2-yl-1H-imidazol-2-yl)benzamide co-treated with the compound] results in increased expression of PAX6 mRNA] (PMID 32949729)
- Diethylhexyl Phthalate inhibits the reaction [[4-(5-benzo(1,3)dioxol-5-yl-4-pyridin-2-yl-1H-imidazol-2-yl)benzamide co-treated with the compound] results in increased expression of PAX6 mRNA] (PMID 32949729)
- Heptachlor inhibits the reaction [[4-(5-benzo(1,3)dioxol-5-yl-4-pyridin-2-yl-1H-imidazol-2-yl)benzamide co-treated with the compound] results in increased expression of PAX6 mRNA] (PMID 32949729)
- Hexachlorocyclohexane inhibits the reaction [[4-(5-benzo(1,3)dioxol-5-yl-4-pyridin-2-yl-1H-imidazol-2-yl)benzamide co-treated with the compound] results in increased expression of PAX6 mRNA] (PMID 32949729)
- Hexachlorophene inhibits the reaction [[4-(5-benzo(1,3)dioxol-5-yl-4-pyridin-2-yl-1H-imidazol-2-yl)benzamide co-treated with the compound] results in increased expression of PAX6 mRNA] (PMID 32949729)
- Rotenone inhibits the reaction [[4-(5-benzo(1,3)dioxol-5-yl-4-pyridin-2-yl-1H-imidazol-2-yl)benzamide co-treated with the compound] results in increased expression of PAX6 mRNA] (PMID 32949729)
- [4-(5-benzo(1,3)dioxol-5-yl-4-pyridin-2-yl-1H-imidazol-2-yl)benzamide co-treated with the compound] results in decreased expression of POU5F1 mRNA (PMID 32949729)
- Carbaryl promotes the reaction [[4-(5-benzo(1,3)dioxol-5-yl-4-pyridin-2-yl-1H-imidazol-2-yl)benzamide co-treated with the compound] results in decreased expression of POU5F1 mRNA] (PMID 32949729)
- DDT inhibits the reaction [[4-(5-benzo(1,3)dioxol-5-yl-4-pyridin-2-yl-1H-imidazol-2-yl)benzamide co-treated with the compound] results in decreased expression of POU5F1 mRNA] (PMID 32949729)
- Dieldrin promotes the reaction [[4-(5-benzo(1,3)dioxol-5-yl-4-pyridin-2-yl-1H-imidazol-2-yl)benzamide co-treated with the compound] results in decreased expression of POU5F1 mRNA] (PMID 32949729)
- Diethylhexyl Phthalate inhibits the reaction [[4-(5-benzo(1,3)dioxol-5-yl-4-pyridin-2-yl-1H-imidazol-2-yl)benzamide co-treated with the compound] results in decreased expression of POU5F1 mRNA] (PMID 32949729)
- Heptachlor inhibits the reaction [[4-(5-benzo(1,3)dioxol-5-yl-4-pyridin-2-yl-1H-imidazol-2-yl)benzamide co-treated with the compound] results in decreased expression of POU5F1 mRNA] (PMID 32949729)
- Hexachlorophene inhibits the reaction [[4-(5-benzo(1,3)dioxol-5-yl-4-pyridin-2-yl-1H-imidazol-2-yl)benzamide co-treated with the compound] results in decreased expression of POU5F1 mRNA] (PMID 32949729)
- Rotenone inhibits the reaction [[4-(5-benzo(1,3)dioxol-5-yl-4-pyridin-2-yl-1H-imidazol-2-yl)benzamide co-treated with the compound] results in decreased expression of POU5F1 mRNA] (PMID 32949729)
- Valproic Acid inhibits the reaction [[4-(5-benzo(1,3)dioxol-5-yl-4-pyridin-2-yl-1H-imidazol-2-yl)benzamide co-treated with the compound] results in decreased expression of POU5F1 mRNA] (PMID 32949729)

Effects on cell and tissue processes:
- [FGF2 protein co-treated with 4-(5-benzo(1,3)dioxol-5-yl-4-pyridin-2-yl-1H-imidazol-2-yl)benzamide co-treated with the compound] results in increased mossy fiber rosette, in Pluripotent Stem Cells, Cells, Cultured, Neurons (PMID 32733202)
- the compound results in increased negative regulation of BMP signaling pathway, in Induced Pluripotent Stem Cells (PMID 32949729)
- [4-(5-benzo(1,3)dioxol-5-yl-4-pyridin-2-yl-1H-imidazol-2-yl)benzamide co-treated with the compound] results in increased neuron differentiation, in Pluripotent Stem Cells, Cells, Cultured, Neurons (PMID 32733202)
- [[4-(5-benzo(1,3)dioxol-5-yl-4-pyridin-2-yl-1H-imidazol-2-yl)benzamide co-treated with the compound] results in increased neuron differentiation] which results in increased expression of MAP2 mRNA, in Pluripotent Stem Cells, Cells, Cultured, Neurons (PMID 32733202)
- [[4-(5-benzo(1,3)dioxol-5-yl-4-pyridin-2-yl-1H-imidazol-2-yl)benzamide co-treated with the compound] results in increased neuron differentiation] which results in increased expression of PAX6 mRNA, in Pluripotent Stem Cells, Cells, Cultured, Neurons (PMID 32733202)
- bisphenol A inhibits the reaction [[the compound co-treated with 4-(5-benzo(1,3)dioxol-5-yl-4-pyridin-2-yl-1H-imidazol-2-yl)benzamide co-treated with FGF2 protein] results in increased neuron differentiation], in Induced Pluripotent Stem Cells, Cell Line (PMID 37664457)
- [[FGF2 protein co-treated with 4-(5-benzo(1,3)dioxol-5-yl-4-pyridin-2-yl-1H-imidazol-2-yl)benzamide co-treated with the compound] results in increased neuron differentiation] which results in increased expression of MAP2 protein, in Pluripotent Stem Cells, Cells, Cultured, Neurons (PMID 32733202)
- [[FGF2 protein co-treated with 4-(5-benzo(1,3)dioxol-5-yl-4-pyridin-2-yl-1H-imidazol-2-yl)benzamide co-treated with the compound] results in increased neuron differentiation] which results in increased expression of PAX6 protein, in Pluripotent Stem Cells, Cells, Cultured, Neurons (PMID 32733202)
- [the compound co-treated with 4-(5-benzo(1,3)dioxol-5-yl-4-pyridin-2-yl-1H-imidazol-2-yl)benzamide co-treated with FGF2 protein] results in increased neuron differentiation, in Induced Pluripotent Stem Cells, Cell Line (PMID 37664457)
- [[the compound co-treated with 4-(5-benzo(1,3)dioxol-5-yl-4-pyridin-2-yl-1H-imidazol-2-yl)benzamide co-treated with FGF2 protein] results in increased neuron differentiation] which results in decreased expression of POU5F1 mRNA, in Induced Pluripotent Stem Cells, Cell Line (PMID 37664457)
- [[the compound co-treated with 4-(5-benzo(1,3)dioxol-5-yl-4-pyridin-2-yl-1H-imidazol-2-yl)benzamide co-treated with FGF2 protein] results in increased neuron differentiation] which results in increased expression of NES mRNA, in Induced Pluripotent Stem Cells, Cell Line (PMID 37664457)
- [[the compound co-treated with 4-(5-benzo(1,3)dioxol-5-yl-4-pyridin-2-yl-1H-imidazol-2-yl)benzamide co-treated with FGF2 protein] results in increased neuron differentiation] which results in increased expression of SOX1 mRNA, in Induced Pluripotent Stem Cells, Cell Line (PMID 37664457)
- [[the compound co-treated with 4-(5-benzo(1,3)dioxol-5-yl-4-pyridin-2-yl-1H-imidazol-2-yl)benzamide co-treated with FGF2 protein] results in increased neuron differentiation] which results in increased expression of SOX2 mRNA, in Induced Pluripotent Stem Cells, Cell Line (PMID 37664457)
- [[the compound co-treated with 4-(5-benzo(1,3)dioxol-5-yl-4-pyridin-2-yl-1H-imidazol-2-yl)benzamide co-treated with FGF2 protein] results in increased neuron differentiation] which results in increased expression of TUBB3 mRNA, in Induced Pluripotent Stem Cells, Cell Line (PMID 37664457)
- [[the compound co-treated with 4-(5-benzo(1,3)dioxol-5-yl-4-pyridin-2-yl-1H-imidazol-2-yl)benzamide co-treated with FGF2 protein] results in increased neuron differentiation] which results in increased expression of VIM mRNA, in Induced Pluripotent Stem Cells, Cell Line (PMID 37664457)
- [4-(5-benzo(1,3)dioxol-5-yl-4-pyridin-2-yl-1H-imidazol-2-yl)benzamide co-treated with the compound] results in increased neuron fate commitment, in Induced Pluripotent Stem Cells (PMID 32949729)
- [4-(5-benzo(1,3)dioxol-5-yl-4-pyridin-2-yl-1H-imidazol-2-yl)benzamide co-treated with the compound] results in increased positive regulation of neurogenesis, in Induced Pluripotent Stem Cells (PMID 28112198)
- Chlorpyrifos inhibits the reaction [[4-(5-benzo(1,3)dioxol-5-yl-4-pyridin-2-yl-1H-imidazol-2-yl)benzamide co-treated with the compound] results in increased positive regulation of neurogenesis], in Induced Pluripotent Stem Cells (PMID 28112198)
- [the compound co-treated with 4-(5-benzo(1,3)dioxol-5-yl-4-pyridin-2-yl-1H-imidazol-2-yl)benzamide co-treated with EGF protein co-treated with FGF2 protein] results in increased positive regulation of neuron differentiation, in Induced Pluripotent Stem Cells (PMID 34480604)

Compound: LDN 193189 (MeSH C554430)
